3-deoxy-manno-octulosonate cytidylyltransferase (gene KDSB, UniProt Q6G4U6, HMDBP13797); also called CMP-2-keto-3-deoxyoctulosonic acid synthase, CKS, CMP-KDO synthase

Organism: Bartonella henselae str. Houston-1
EC: 2.7.7.38
Specific function: Activates KDO (a required 8-carbon sugar) for incorporation into bacterial lipopolysaccharide in Gram-negative bacteria.
Domains: CTP_transf_3 (PF02348)

Pathways:
CMP-3-deoxy-D-manno-octulosonate biosynthesis; Lipopolysaccharide biosynthesis (map00540)

Associated metabolites:
Lipopolysaccharide

Gene Ontology:
Biological process: lipopolysaccharide biosynthetic process; CMP-keto-3-deoxy-D-manno-octulosonic acid biosynthetic process
Cellular component: cytoplasm
Molecular function: 3-deoxy-manno-octulosonate cytidylyltransferase activity

References:
PMID 15210978